Ortholog: VPS35 endosomal protein-sorting factor-like
KEGG ortholog K25731
Symbol: VPS35L

Diseases
- 3C syndrome (H01568)

Functional classification
- KEGG Orthology (KO) > Brite Hierarchies > Protein families: genetic information processing > Membrane trafficking
- Membrane trafficking > Protein recycling > Others > Retriever complex

Genes in model organisms
- Homo sapiens (human): VPS35L
- Mus musculus (house mouse): Vps35l
- Drosophila melanogaster (fruit fly): CG8202
- Caenorhabditis elegans (nematode): F26G1.1
- Arabidopsis thaliana (thale cress): AT1G50730
- Rattus norvegicus (rat): Vps35l
- Danio rerio (zebrafish): vps35l

References
- Kato K et al. Biallelic VPS35L pathogenic variants cause 3C/Ritscher-Schinzel-like syndrome through dysfunction of retriever complex. J Med Genet 57:245-253 (2020) doi:10.1136/jmedgenet-2019-106213
